A KEGG ortholog group

Functional classification
KEGG Orthology (KO) > Brite Hierarchies > Protein families: signaling and cellular processes > G protein-coupled receptors
G protein-coupled receptors > Rhodopsin family > Chemokine > Chemokine like

Name of this ortholog: G protein-coupled receptor 15
KEGG ortholog K08403
Symbol: GPR15

Genes in model organisms
Homo sapiens (human): GPR15
Mus musculus (house mouse): Gpr15
Rattus norvegicus (rat): Gpr15

Cross-references
GO: 0001618

References
Heiber M et al. A novel human gene encoding a G-protein-coupled receptor (GPR15) is located on chromosome 3. Genomics 32:462-5 (1996) PMID:8838812
